One subsystem of iSbBS512_1146, a genome-scale metabolic model of Shigella boydii CDC 3083-94: 384 reactions.

Boundary reactions, extracellular space, leaves the system: Doxorubicin; DTMP; DUMP; Deoxyuridine; (enterobacterial common antigen)x4 core oligosaccharide lipid A; Phosphoethanolamine KDO(2)-lipid (A); Enterochelin; Ethanolamine; Ethanesulfonate; Ethanol; D-Fructose 6-phosphate; Formaldehyde; L-alanine-D-glutamate-meso-2,6-diaminoheptanedioate-D-alanine; Fe(III)dicitrate; L-alanine-L-glutamate; Ferric 2,3-dihydroxybenzoylserine; Acetate; Acetoacetate; Acetaldehyde; Fe(III)hydroxamate; N-Acetyl-D-galactosamine; Fe(III)hydoxamate, unloaded; N-Acetyl-D-galactosamine 1-phosphate; N-Acetyl-D-glucosamine; Ferrichrome; N-Acetyl-D-glucosamine 1-phosphate; N-Acetyl-D-mannosamine; N-Acetylmuramate; N-Acetylneuraminate; 4-Amino-4-deoxy-L-arabinose modified core oligosaccharide lipid A; O-Acetyl-L-serine; Adenine; Adenosine; Adenosylcobalamin; (R)-Propane-1,2-diol; (S)-Propane-1,2-diol; 1,4-alpha-D-glucan; 1,5-Diaminopentane; 2',3'-Cyclic AMP; 2',3'-Cyclic CMP; 2',3'-Cyclic GMP; 2',3'-Cyclic UMP; 2,3-diaminopropionate; Meso-2,6-Diaminoheptanedioate; 2-Dehydro-3-deoxy-D-gluconate; 3,4-Dihydroxyphenylacetaldehyde; Silver; Agmatine; 2-Oxoglutarate; Beta-Alanine; D-Alanine; 3 AMP; 3 CMP; L-Alanine; Ferrichrome minus Fe(III); D-Alanyl-D-alanine; D-Allose; Allantoin; Guanosine 3 phosphate; 3-hydroxycinnamic acid; 3-Hydroxypropanoate; 3-(3-hydroxy-phenyl)propionate; 3 UMP; 4-Aminobutanoate; 4-Hydroxyphenylacetaldehyde; 5-Dehydro-D-gluconate; 5-Methylthio-D-ribose; L-alanine-D-glutamate; L-alanine-D-glutamate-meso-2,6-diaminoheptanedioate; AMP; N-Acetyl-D-glucosamine(anhydrous)N-Acetylmuramic acid; L-Arabinose; Arbutin; Aerobactin minus Fe3; Aerobactin; L-Arginine; L-Ascorbate; L-Asparagine; Arsenite; L-Aspartate; Biotin; Butyrate (n-C4:0); Butanesulfonate; L-Homoserine; Hexanoate (n-C6:0); Hypoxanthine; Fe-enterobactin; Cobinamide; Cadmium; Cys Gly; L-Idonate; L-Isoleucine; IMP; Indole; Myo-Inositol; Choline; N,N'-diacetylchitobiose; Citrate; Chloramphenicol; Inosine; Isethionic acid; KDO(2)-lipid IV(A); D-Lactate; L-Lactate; CMP; Lactose; L-Leucine; Core oligosaccharide lipid A; Generic ferrioxamine-Fe-III; Core oligosaccharide lipid A diphosphate; Coprogen; Coprogen unloaded (no Fe(III)); KDO(2)-lipid (A); Cold adapted KDO(2)-lipid (A); Lipoate; L-Lysine; L-Carnitine; D-Carnitine; Ferroxamine minus Fe(3); Cytosine; L-Lyxose; D-Malate; Cu+; L-Malate; Formate; Maltose; Maltohexaose; Hydrogen cyanide; Cyanate; D-Cysteine; L-Cysteine; Cytidine; Deoxyadenosine; Maltopentaose; Maltotriose; Maltotetraose; D-Mannose; D-Mannose 6-phosphate; 2(alpha-D-Mannosyl)-D-glycerate; Melibiose; Methanol; DAMP; Decanoate (n-C10:0); D-Methionine; D-Fructose; L-Methionine; DCMP; Deoxycytidine; Dodecanoate (n-C12:0); DGMP.

Boundary reactions, extracellular space, leaves the system: L-methionine-R-sulfoxide; L-Methionine Sulfoxide; Deoxyguanosine; Fructoselysine; Dihydroxyacetone; Minocycline; DIMP C10H12N4O7P; D-Fructuronate; Deoxyinosine; Dimethyl sulfide; Myo-Inositol hexakisphosphate; S-Methyl-L-methionine; D-Mannitol; Dimethyl sulfoxide; Dopamine; Methanesulfonate; Nitrous oxide; Pyruvate; L-Fucose; Quinate; Alpha-D-Ribose 5-phosphate; Rifampin; NMN; D-Ribose; Fumarate; L-Rhamnose; D-Sorbitol; Nitric oxide; Nitrite; Fusidic acid; D-Serine; Nitrate; Novobiocin; L-Serine; Shikimate; D-Glucose 1-phosphate; Sulfur dioxide; (O16 antigen)x4 core oligosaccharide lipid A; Superoxide anion; Octadecanoate (n-C18:0); Octadecenoate (n-C18:1); Sulfite; Sn-Glycero-3-phosphocholine; Spermidine; Succinate; Sucrose; Sulfoacetate; D-tartrate; L-tartrate; Octanoate (n-C8:0); Ornithine; Orotate; Phenylacetaldehyde; Phenethylamine; L-Phenylalanine; Protoheme; Taurine; Thiocyanate; Sn-Glycero-3-phosphoethanolamine; L-Threonine; L-Threonine O-3-phosphate; Thymine; (R)-Pantothenate; Propionate (n-C3:0); Propanal; Phenylpropanoate; Phosphonate; L-Proline; Thymidine; Glycerophosphoglycerol; Trimethylamine; Trimethylamine N-oxide; L-Prolinylglycine; Psicoselysine; Trehalose; O-Phospho-L-serine; L-Tryptophan; Putrescine; Sn-Glycero-3-phospho-1-inositol; Pyridoxamine; Pyridoxal; Pyridoxine; Thiosulfate; Tetradecanoate (n-C14:0); Tetradecenoate (n-C14:1); Tetracycline; Tyramine; L-Tyrosine; Phosphotyrosine; Glycerophosphoserine; UDP-N-acetyl-D-glucosamine; UDP-N-acetyl-D-galactosamine; UDPglucose; UDPgalactose; D-Glucose 6-phosphate; UDP-D-glucuronate; UMP; Uracil; D-Galactose; Urea; Beta D-Galactose; Uridine; L-Valine; Xanthine; Xanthosine 5'-phosphate; Xanthosine; D-Xylose; L-Xylulose; Alpha-D-Galactose 1-phosphate; D-Galactarate; D-Galactonate; L-Galactonate; Galactitol; D-Galacturonate; D-Glucosamine; D-Glucosamine 6-phosphate; Gamma-butyrobetaine; GDP; D-Gluconate; D-Glucarate; D-Glucuronate; D-Glucuronate 1-phosphate; L-Glutamine; L-Glutamate; Glycine; D-Glyceraldehyde; Glycine betaine; Glycerol; (R)-Glycerate; Glycerol 2-phosphate; Glycerol 3-phosphate; Glycolate; GMP; Guanosine; Oxidized glutathione; Reduced glutathione; GTP; Guanine; Hydrogen; Hydrogen peroxide; Hydrogen sulfide; Hepta-acylated core oligosaccharide lipid A (E. coli); Hepta-acylated KDO(2)-lipid (A); Hexadecanoate (n-C16:0); Hexadecenoate (n-C16:1); Mercury charged 2; L-Histidine; Tricarballylate; Ferrioxamine-B; Trithionate.

Boundary reactions, extracellular space, leaves the system: 4-Hydroxy-L-threonine; Ferrioxamine-E-fe; Ferrioxamine-B-fe; Ferrioxamine-E; L Cystine; 2-3-dihydroxybenzoylserine trimer; Tetrathionate; Salmochelin-S4; 4-Hydroxyphenylacetate; Oxaloacetate; Salmochelin-S2-Fe-III; 4-Aminobenzoate; Cis-Aconitate; 2-3-dihydroxybenzoylserine trimer-Fe-III; Deoxyribose; Salmochelin-S4-Fe-III; Residual-atoms-of-reaction-DMBZIDSYN; D-Glycerate 2-phosphate; Undecaprenyl diphosphate galactose-rhamnose-mannose-abequose-acetyl; O-antigen-x20-core-oligosaccharide-lipid-A; Formamide; Membrane LPS mixture; Salmochelin-SX; 2-Aminoethylphosphonate; Salmochelin-S2; N Ribosylnicotinamide; Isocitrate; Aminoimidazole-riboside; Phosphoenolpyruvate; 3-Phospho-D-glycerate; Ferrioxamine-G-fe; 1-deoxy-D-xylulose; Iron; Undecaprenyl diphosphate galactose-rhamnose-mannose-abequose; KO-KDO-LIPID A; D-Tagatose; L-gulonate; 3 Hydroxyphenylacetic acid; Ferrioxamine-G; Diacetyl C4H6O2; 3 Nitrotyramine; 6 Aminopenicillanic acid; 4 Hydroxyphenylacetic acid; Penicillin G; Phenylacetic acid; Cellobiose; R R 2 3 Butanediol C4H10O2; Salicin; Ribitol; Benzoate; 1,3-Propanediol; D-Arabitol; D Galactosamine; Raffinose; O6 antigen x4 core oligosaccharide lipid A; D Arabinose.

Boundary reactions, extracellular space, both ways: Fe2+; Iron (Fe3+); Calcium; Cob(I)alamin; Chloride; Potassium; CO2; Co2+; Copper; Magnesium; Manganese; Molybdate; Sodium; Nicotinate; Ammonium; Nickel; Selenate; Selenite; O2; Sulfate; Phosphate; Thiamin; Tungstate; Zinc; D-Glucose; H+; H2O.

Boundary reactions, extracellular space, closed by default: Chitobiose.

Subsystem: Extracellular exchange